KLF3 (Homo sapiens): relations recorded in PhosphoSitePlus

KLF3 has its phosphorylation controlled by HIPK2 [PMID 18452278, 18669648, 19276368, 19651622, 20068231, 20363803 and 24 more].